MNXR160087: O-antigen group O:65 polymerase for a long O antigen chain length (16-35 repeat units)

Reaction: Periplasmic O antigen group O:65 polysaccharide with a long chain length (25 repeat units) (MNXM1092398) + 24 undecaprenyl diphosphate (MNXM1364680) = 25 Cytoplasmic O antigen group O:65 repeat unit on undecaprenyl diphosphate carrier (MNXM1094387)
Not balanced or not checked.
Compounds:
- Periplasmic O antigen group O:65 polysaccharide with a long chain length (25 repeat units) (MNXM1092398; biggM:OA65__L)
- undecaprenyl diphosphate (MNXM1364680; chebi:53042), C55H92O7P2, charge 0, SMILES CC(C)=CCCC(C)=CCCC(C)=CCCC(C)=CCCC(C)=CCCC(C)=CCCC(C)=CCCC(C)=CCCC(C)=CCCC(C)=CCCC(C)=CCOP(=O)(O)OP(=O)(O)O
- Cytoplasmic O antigen group O:65 repeat unit on undecaprenyl diphosphate carrier (MNXM1094387; biggM:udcdpglcnac_b1_4_glcnac_a1_3_man_b1_4_man)

The same reaction in each source database:
- BiGG OA65PL (O-antigen group O:65 polymerase for a long O antigen chain length (16-35 repeat units)): 24 Undecaprenyl diphosphate + Periplasmic O antigen group O:65 polysaccharide with a long chain length (25 repeat units) = 25 Cytoplasmic O antigen group O:65 repeat unit on undecaprenyl diphosphate carrier
